Taz1p (UniProt N1NWI7) (part 30 of 35)

Organism: Saccharomyces cerevisiae S288C

Metabolites:
CL(14:0/15:0/15:0/24:1(11Z)); CL(14:0/15:0/15:0/24:1(9Z)); CL(14:0/15:0/15:0/26:0); CL(14:0/15:0/15:0/26:1(11Z)); CL(14:0/15:0/15:0/26:1(9Z)); CL(14:0/15:0/15:0/28:0); CL(14:0/15:0/15:0/28:1(11Z)); CL(14:0/15:0/15:0/28:1(9Z)); CL(14:0/15:0/15:1(11Z)/16:0); CL(14:0/15:0/15:1(11Z)/16:1(11Z)); CL(14:0/15:0/15:1(11Z)/16:1(9Z)); CL(14:0/15:0/15:1(11Z)/18:0); CL(14:0/15:0/15:1(11Z)/18:1(11Z)); CL(14:0/15:0/15:1(11Z)/18:1(9Z)); CL(14:0/15:0/15:1(11Z)/20:0); CL(14:0/15:0/15:1(11Z)/20:1(11Z)); CL(14:0/15:0/15:1(11Z)/20:1(13Z)); CL(14:0/15:0/15:1(11Z)/22:0); CL(14:0/15:0/15:1(11Z)/22:1(11Z)); CL(14:0/15:0/15:1(11Z)/22:1(9Z)); CL(14:0/15:0/15:1(11Z)/24:0); CL(14:0/15:0/15:1(11Z)/24:1(11Z)); CL(14:0/15:0/15:1(11Z)/24:1(9Z)); CL(14:0/15:0/15:1(11Z)/26:0); CL(14:0/15:0/15:1(11Z)/26:1(11Z)); CL(14:0/15:0/15:1(11Z)/26:1(9Z)); CL(14:0/15:0/15:1(11Z)/28:0); CL(14:0/15:0/15:1(11Z)/28:1(11Z)); CL(14:0/15:0/15:1(11Z)/28:1(9Z)); CL(14:0/15:0/15:1(9Z)/16:0); CL(14:0/15:0/15:1(9Z)/16:1(11Z)); CL(14:0/15:0/15:1(9Z)/16:1(9Z)); CL(14:0/15:0/15:1(9Z)/18:0); CL(14:0/15:0/15:1(9Z)/18:1(11Z)); CL(14:0/15:0/15:1(9Z)/18:1(9Z)); CL(14:0/15:0/15:1(9Z)/20:0); CL(14:0/15:0/15:1(9Z)/20:1(11Z)); CL(14:0/15:0/15:1(9Z)/20:1(13Z)); CL(14:0/15:0/15:1(9Z)/22:0); CL(14:0/15:0/15:1(9Z)/22:1(11Z)); CL(14:0/15:0/15:1(9Z)/22:1(9Z)); CL(14:0/15:0/15:1(9Z)/24:0); CL(14:0/15:0/15:1(9Z)/24:1(11Z)); CL(14:0/15:0/15:1(9Z)/24:1(9Z)); CL(14:0/15:0/15:1(9Z)/26:0); CL(14:0/15:0/15:1(9Z)/26:1(11Z)); CL(14:0/15:0/15:1(9Z)/26:1(9Z)); CL(14:0/15:0/15:1(9Z)/28:0); CL(14:0/15:0/15:1(9Z)/28:1(11Z)); CL(14:0/15:0/15:1(9Z)/28:1(9Z)); CL(14:0/15:0/16:0/23:1(11Z)); CL(14:0/15:0/16:0/23:1(9Z)); CL(14:0/15:0/16:0/25:0); CL(14:0/15:0/16:0/25:1(11Z)); CL(14:0/15:0/16:0/25:1(9Z)); CL(14:0/15:0/16:0/27:0); CL(14:0/15:0/16:0/27:1(11Z)); CL(14:0/15:0/16:0/27:1(9Z)); CL(14:0/15:0/16:1(11Z)/23:1(11Z)); CL(14:0/15:0/16:1(11Z)/23:1(9Z)); CL(14:0/15:0/16:1(11Z)/25:0); CL(14:0/15:0/16:1(11Z)/25:1(11Z)); CL(14:0/15:0/16:1(11Z)/25:1(9Z)); CL(14:0/15:0/16:1(11Z)/27:0); CL(14:0/15:0/16:1(11Z)/27:1(11Z)); CL(14:0/15:0/16:1(11Z)/27:1(9Z)); CL(14:0/15:0/16:1(9Z)/23:1(11Z)); CL(14:0/15:0/16:1(9Z)/23:1(9Z)); CL(14:0/15:0/16:1(9Z)/25:0); CL(14:0/15:0/16:1(9Z)/25:1(11Z)); CL(14:0/15:0/16:1(9Z)/25:1(9Z)); CL(14:0/15:0/16:1(9Z)/27:0); CL(14:0/15:0/16:1(9Z)/27:1(11Z)); CL(14:0/15:0/16:1(9Z)/27:1(9Z)); CL(14:0/15:0/18:0/23:1(11Z)); CL(14:0/15:0/18:0/23:1(9Z)); CL(14:0/15:0/18:0/25:0); CL(14:0/15:0/18:0/25:1(11Z)); CL(14:0/15:0/18:0/25:1(9Z)); CL(14:0/15:0/18:1(11Z)/23:1(11Z)); CL(14:0/15:0/18:1(11Z)/23:1(9Z)); CL(14:0/15:0/18:1(11Z)/25:0); CL(14:0/15:0/18:1(11Z)/25:1(11Z)); CL(14:0/15:0/18:1(11Z)/25:1(9Z)); CL(14:0/15:0/18:1(9Z)/23:1(11Z)); CL(14:0/15:0/18:1(9Z)/23:1(9Z)); CL(14:0/15:0/18:1(9Z)/25:0); CL(14:0/15:0/18:1(9Z)/25:1(11Z)); CL(14:0/15:0/18:1(9Z)/25:1(9Z)); CL(14:0/15:0/20:0/23:1(11Z)); CL(14:0/15:0/20:0/23:1(9Z)); CL(14:0/15:0/20:1(11Z)/23:1(11Z)); CL(14:0/15:0/20:1(11Z)/23:1(9Z)); CL(14:0/15:0/20:1(13Z)/23:1(11Z)); CL(14:0/15:0/20:1(13Z)/23:1(9Z)); CL(14:0/15:1(11Z)/15:1(11Z)/16:0); CL(14:0/15:1(11Z)/15:1(11Z)/16:1(11Z)); CL(14:0/15:1(11Z)/15:1(11Z)/16:1(9Z)); CL(14:0/15:1(11Z)/15:1(11Z)/18:0); CL(14:0/15:1(11Z)/15:1(11Z)/18:1(11Z)); CL(14:0/15:1(11Z)/15:1(11Z)/18:1(9Z)); CL(14:0/15:1(11Z)/15:1(11Z)/20:0); CL(14:0/15:1(11Z)/15:1(11Z)/20:1(11Z)); CL(14:0/15:1(11Z)/15:1(11Z)/20:1(13Z)); CL(14:0/15:1(11Z)/15:1(11Z)/22:0); CL(14:0/15:1(11Z)/15:1(11Z)/22:1(11Z)); CL(14:0/15:1(11Z)/15:1(11Z)/22:1(9Z)); CL(14:0/15:1(11Z)/15:1(11Z)/24:0); CL(14:0/15:1(11Z)/15:1(11Z)/24:1(11Z)); CL(14:0/15:1(11Z)/15:1(11Z)/24:1(9Z)); CL(14:0/15:1(11Z)/15:1(11Z)/26:0); CL(14:0/15:1(11Z)/15:1(11Z)/26:1(11Z)); CL(14:0/15:1(11Z)/15:1(11Z)/26:1(9Z)); CL(14:0/15:1(11Z)/15:1(11Z)/28:0); CL(14:0/15:1(11Z)/15:1(11Z)/28:1(11Z)); CL(14:0/15:1(11Z)/15:1(11Z)/28:1(9Z)); CL(14:0/15:1(11Z)/15:1(9Z)/16:0); CL(14:0/15:1(11Z)/15:1(9Z)/16:1(11Z)); CL(14:0/15:1(11Z)/15:1(9Z)/16:1(9Z)); CL(14:0/15:1(11Z)/15:1(9Z)/18:0); CL(14:0/15:1(11Z)/15:1(9Z)/18:1(11Z)); CL(14:0/15:1(11Z)/15:1(9Z)/18:1(9Z)); CL(14:0/15:1(11Z)/15:1(9Z)/20:0); CL(14:0/15:1(11Z)/15:1(9Z)/20:1(11Z)); CL(14:0/15:1(11Z)/15:1(9Z)/20:1(13Z)); CL(14:0/15:1(11Z)/15:1(9Z)/22:0); CL(14:0/15:1(11Z)/15:1(9Z)/22:1(11Z)); CL(14:0/15:1(11Z)/15:1(9Z)/22:1(9Z)); CL(14:0/15:1(11Z)/15:1(9Z)/24:0); CL(14:0/15:1(11Z)/15:1(9Z)/24:1(11Z)); CL(14:0/15:1(11Z)/15:1(9Z)/24:1(9Z)); CL(14:0/15:1(11Z)/15:1(9Z)/26:0); CL(14:0/15:1(11Z)/15:1(9Z)/26:1(11Z)); CL(14:0/15:1(11Z)/15:1(9Z)/26:1(9Z)); CL(14:0/15:1(11Z)/15:1(9Z)/28:0); CL(14:0/15:1(11Z)/15:1(9Z)/28:1(11Z)); CL(14:0/15:1(11Z)/15:1(9Z)/28:1(9Z)); CL(14:0/15:1(11Z)/16:0/23:1(11Z)); CL(14:0/15:1(11Z)/16:0/23:1(9Z)); CL(14:0/15:1(11Z)/16:0/25:0); CL(14:0/15:1(11Z)/16:0/25:1(11Z)); CL(14:0/15:1(11Z)/16:0/25:1(9Z)); CL(14:0/15:1(11Z)/16:0/27:0); CL(14:0/15:1(11Z)/16:0/27:1(11Z)); CL(14:0/15:1(11Z)/16:0/27:1(9Z)); CL(14:0/15:1(11Z)/16:1(11Z)/23:1(11Z)); CL(14:0/15:1(11Z)/16:1(11Z)/23:1(9Z)); CL(14:0/15:1(11Z)/16:1(11Z)/25:0); CL(14:0/15:1(11Z)/16:1(11Z)/25:1(11Z)); CL(14:0/15:1(11Z)/16:1(11Z)/25:1(9Z)); CL(14:0/15:1(11Z)/16:1(11Z)/27:0); CL(14:0/15:1(11Z)/16:1(11Z)/27:1(11Z)); CL(14:0/15:1(11Z)/16:1(11Z)/27:1(9Z)); CL(14:0/15:1(11Z)/16:1(9Z)/23:1(11Z)); CL(14:0/15:1(11Z)/16:1(9Z)/23:1(9Z)); CL(14:0/15:1(11Z)/16:1(9Z)/25:0); CL(14:0/15:1(11Z)/16:1(9Z)/25:1(11Z)); CL(14:0/15:1(11Z)/16:1(9Z)/25:1(9Z)); CL(14:0/15:1(11Z)/16:1(9Z)/27:0); CL(14:0/15:1(11Z)/16:1(9Z)/27:1(11Z)); CL(14:0/15:1(11Z)/16:1(9Z)/27:1(9Z)); CL(14:0/15:1(11Z)/18:0/23:1(11Z)); CL(14:0/15:1(11Z)/18:0/23:1(9Z)); CL(14:0/15:1(11Z)/18:0/25:0); CL(14:0/15:1(11Z)/18:0/25:1(11Z)); CL(14:0/15:1(11Z)/18:0/25:1(9Z)); CL(14:0/15:1(11Z)/18:1(11Z)/23:1(11Z)); CL(14:0/15:1(11Z)/18:1(11Z)/23:1(9Z)); CL(14:0/15:1(11Z)/18:1(11Z)/25:0); CL(14:0/15:1(11Z)/18:1(11Z)/25:1(11Z)); CL(14:0/15:1(11Z)/18:1(11Z)/25:1(9Z)); CL(14:0/15:1(11Z)/18:1(9Z)/23:1(11Z)); CL(14:0/15:1(11Z)/18:1(9Z)/23:1(9Z)); CL(14:0/15:1(11Z)/18:1(9Z)/25:0); CL(14:0/15:1(11Z)/18:1(9Z)/25:1(11Z)); CL(14:0/15:1(11Z)/18:1(9Z)/25:1(9Z)); CL(14:0/15:1(11Z)/20:0/23:1(11Z)); CL(14:0/15:1(11Z)/20:0/23:1(9Z)); CL(14:0/15:1(11Z)/20:1(11Z)/23:1(11Z)); CL(14:0/15:1(11Z)/20:1(11Z)/23:1(9Z)); CL(14:0/15:1(11Z)/20:1(13Z)/23:1(11Z)); CL(14:0/15:1(11Z)/20:1(13Z)/23:1(9Z)); CL(14:0/15:1(9Z)/15:1(11Z)/16:0); CL(14:0/15:1(9Z)/15:1(11Z)/16:1(11Z)); CL(14:0/15:1(9Z)/15:1(11Z)/16:1(9Z)); CL(14:0/15:1(9Z)/15:1(11Z)/18:0); CL(14:0/15:1(9Z)/15:1(11Z)/18:1(11Z)); CL(14:0/15:1(9Z)/15:1(11Z)/18:1(9Z)); CL(14:0/15:1(9Z)/15:1(11Z)/20:0); CL(14:0/15:1(9Z)/15:1(11Z)/20:1(11Z)); CL(14:0/15:1(9Z)/15:1(11Z)/20:1(13Z)); CL(14:0/15:1(9Z)/15:1(11Z)/22:0); CL(14:0/15:1(9Z)/15:1(11Z)/22:1(11Z)); CL(14:0/15:1(9Z)/15:1(11Z)/22:1(9Z)); CL(14:0/15:1(9Z)/15:1(11Z)/24:0); CL(14:0/15:1(9Z)/15:1(11Z)/24:1(11Z)); CL(14:0/15:1(9Z)/15:1(11Z)/24:1(9Z)); CL(14:0/15:1(9Z)/15:1(11Z)/26:0); CL(14:0/15:1(9Z)/15:1(11Z)/26:1(11Z)); CL(14:0/15:1(9Z)/15:1(11Z)/26:1(9Z)); CL(14:0/15:1(9Z)/15:1(11Z)/28:0); CL(14:0/15:1(9Z)/15:1(11Z)/28:1(11Z)); CL(14:0/15:1(9Z)/15:1(11Z)/28:1(9Z)); CL(14:0/15:1(9Z)/15:1(9Z)/16:0); CL(14:0/15:1(9Z)/15:1(9Z)/16:1(11Z)); CL(14:0/15:1(9Z)/15:1(9Z)/16:1(9Z)); CL(14:0/15:1(9Z)/15:1(9Z)/18:0); CL(14:0/15:1(9Z)/15:1(9Z)/18:1(11Z)); CL(14:0/15:1(9Z)/15:1(9Z)/18:1(9Z)); CL(14:0/15:1(9Z)/15:1(9Z)/20:0); CL(14:0/15:1(9Z)/15:1(9Z)/20:1(11Z)); CL(14:0/15:1(9Z)/15:1(9Z)/20:1(13Z)); CL(14:0/15:1(9Z)/15:1(9Z)/22:0); CL(14:0/15:1(9Z)/15:1(9Z)/22:1(11Z)); CL(14:0/15:1(9Z)/15:1(9Z)/22:1(9Z)); CL(14:0/15:1(9Z)/15:1(9Z)/24:0); CL(14:0/15:1(9Z)/15:1(9Z)/24:1(11Z)); CL(14:0/15:1(9Z)/15:1(9Z)/24:1(9Z)); CL(14:0/15:1(9Z)/15:1(9Z)/26:0); CL(14:0/15:1(9Z)/15:1(9Z)/26:1(11Z)); CL(14:0/15:1(9Z)/15:1(9Z)/26:1(9Z)); CL(14:0/15:1(9Z)/15:1(9Z)/28:0); CL(14:0/15:1(9Z)/15:1(9Z)/28:1(11Z)); CL(14:0/15:1(9Z)/15:1(9Z)/28:1(9Z)); CL(14:0/15:1(9Z)/16:0/23:1(11Z)); CL(14:0/15:1(9Z)/16:0/23:1(9Z)); CL(14:0/15:1(9Z)/16:0/25:0); CL(14:0/15:1(9Z)/16:0/25:1(11Z)); CL(14:0/15:1(9Z)/16:0/25:1(9Z)); CL(14:0/15:1(9Z)/16:0/27:0); CL(14:0/15:1(9Z)/16:0/27:1(11Z)); CL(14:0/15:1(9Z)/16:0/27:1(9Z)); CL(14:0/15:1(9Z)/16:1(11Z)/23:1(11Z)); CL(14:0/15:1(9Z)/16:1(11Z)/23:1(9Z)); CL(14:0/15:1(9Z)/16:1(11Z)/25:0); CL(14:0/15:1(9Z)/16:1(11Z)/25:1(11Z)); CL(14:0/15:1(9Z)/16:1(11Z)/25:1(9Z)); CL(14:0/15:1(9Z)/16:1(11Z)/27:0); CL(14:0/15:1(9Z)/16:1(11Z)/27:1(11Z)); CL(14:0/15:1(9Z)/16:1(11Z)/27:1(9Z)); CL(14:0/15:1(9Z)/16:1(9Z)/23:1(11Z)); CL(14:0/15:1(9Z)/16:1(9Z)/23:1(9Z)); CL(14:0/15:1(9Z)/16:1(9Z)/25:0); CL(14:0/15:1(9Z)/16:1(9Z)/25:1(11Z)); CL(14:0/15:1(9Z)/16:1(9Z)/25:1(9Z)); CL(14:0/15:1(9Z)/16:1(9Z)/27:0); CL(14:0/15:1(9Z)/16:1(9Z)/27:1(11Z)); CL(14:0/15:1(9Z)/16:1(9Z)/27:1(9Z)); CL(14:0/15:1(9Z)/18:0/23:1(11Z)); CL(14:0/15:1(9Z)/18:0/23:1(9Z)); CL(14:0/15:1(9Z)/18:0/25:0); CL(14:0/15:1(9Z)/18:0/25:1(11Z)); CL(14:0/15:1(9Z)/18:0/25:1(9Z)); CL(14:0/15:1(9Z)/18:1(11Z)/23:1(11Z)); CL(14:0/15:1(9Z)/18:1(11Z)/23:1(9Z)); CL(14:0/15:1(9Z)/18:1(11Z)/25:0); CL(14:0/15:1(9Z)/18:1(11Z)/25:1(11Z)); CL(14:0/15:1(9Z)/18:1(11Z)/25:1(9Z)); CL(14:0/15:1(9Z)/18:1(9Z)/23:1(11Z)); CL(14:0/15:1(9Z)/18:1(9Z)/23:1(9Z)); CL(14:0/15:1(9Z)/18:1(9Z)/25:0); CL(14:0/15:1(9Z)/18:1(9Z)/25:1(11Z)); CL(14:0/15:1(9Z)/18:1(9Z)/25:1(9Z)); CL(14:0/15:1(9Z)/20:0/23:1(11Z)); CL(14:0/15:1(9Z)/20:0/23:1(9Z)); CL(14:0/15:1(9Z)/20:1(11Z)/23:1(11Z)); CL(14:0/15:1(9Z)/20:1(11Z)/23:1(9Z)); CL(14:0/15:1(9Z)/20:1(13Z)/23:1(11Z)); CL(14:0/15:1(9Z)/20:1(13Z)/23:1(9Z)); CL(14:0/16:0/14:0/16:0); CL(14:0/16:0/16:0/16:0); CL(14:0/16:0/16:0/16:1(11Z)); CL(14:0/16:0/16:0/16:1(9Z)); CL(14:0/16:0/16:0/18:0); CL(14:0/16:0/16:0/18:1(11Z)); CL(14:0/16:0/16:0/18:1(9Z)); CL(14:0/16:0/16:0/20:0); CL(14:0/16:0/16:0/20:1(11Z)); CL(14:0/16:0/16:0/20:1(13Z)); CL(14:0/16:0/16:0/22:0); CL(14:0/16:0/16:0/22:1(11Z)); CL(14:0/16:0/16:0/22:1(9Z)); CL(14:0/16:0/16:0/24:0); CL(14:0/16:0/16:0/24:1(11Z)); CL(14:0/16:0/16:0/24:1(9Z)); CL(14:0/16:0/16:0/26:0); CL(14:0/16:0/16:0/26:1(11Z)); CL(14:0/16:0/16:0/26:1(9Z)); CL(14:0/16:0/16:1(11Z)/16:1(11Z)); CL(14:0/16:0/16:1(11Z)/16:1(9Z)); CL(14:0/16:0/16:1(11Z)/18:0); CL(14:0/16:0/16:1(11Z)/18:1(11Z)); CL(14:0/16:0/16:1(11Z)/18:1(9Z)); CL(14:0/16:0/16:1(11Z)/20:0); CL(14:0/16:0/16:1(11Z)/20:1(11Z)); CL(14:0/16:0/16:1(11Z)/20:1(13Z)); CL(14:0/16:0/16:1(11Z)/22:0); CL(14:0/16:0/16:1(11Z)/22:1(11Z)); CL(14:0/16:0/16:1(11Z)/22:1(9Z)); CL(14:0/16:0/16:1(11Z)/24:0); CL(14:0/16:0/16:1(11Z)/24:1(11Z)); CL(14:0/16:0/16:1(11Z)/24:1(9Z)); CL(14:0/16:0/16:1(11Z)/26:0); CL(14:0/16:0/16:1(11Z)/26:1(11Z)); CL(14:0/16:0/16:1(11Z)/26:1(9Z)); CL(14:0/16:0/16:1(9Z)/16:1(11Z)); CL(14:0/16:0/16:1(9Z)/16:1(9Z)); CL(14:0/16:0/16:1(9Z)/18:0); CL(14:0/16:0/16:1(9Z)/18:1(11Z)); CL(14:0/16:0/16:1(9Z)/18:1(9Z)); CL(14:0/16:0/16:1(9Z)/20:0); CL(14:0/16:0/16:1(9Z)/20:1(11Z)); CL(14:0/16:0/16:1(9Z)/20:1(13Z)); CL(14:0/16:0/16:1(9Z)/22:0); CL(14:0/16:0/16:1(9Z)/22:1(11Z)); CL(14:0/16:0/16:1(9Z)/22:1(9Z)); CL(14:0/16:0/16:1(9Z)/24:0); CL(14:0/16:0/16:1(9Z)/24:1(11Z)); CL(14:0/16:0/16:1(9Z)/24:1(9Z)); CL(14:0/16:0/16:1(9Z)/26:0); CL(14:0/16:0/16:1(9Z)/26:1(11Z)); CL(14:0/16:0/16:1(9Z)/26:1(9Z)); CL(14:0/16:0/18:0/18:0); CL(14:0/16:0/18:0/18:1(11Z)); CL(14:0/16:0/18:0/18:1(9Z)); CL(14:0/16:0/18:0/20:0); CL(14:0/16:0/18:0/20:1(11Z)); CL(14:0/16:0/18:0/20:1(13Z)); CL(14:0/16:0/18:0/22:0); CL(14:0/16:0/18:0/22:1(11Z)); CL(14:0/16:0/18:0/22:1(9Z)); CL(14:0/16:0/18:0/24:0); CL(14:0/16:0/18:0/24:1(11Z)); CL(14:0/16:0/18:0/24:1(9Z)); CL(14:0/16:0/18:1(11Z)/18:1(11Z)); CL(14:0/16:0/18:1(11Z)/18:1(9Z)); CL(14:0/16:0/18:1(11Z)/20:0); CL(14:0/16:0/18:1(11Z)/20:1(11Z)); CL(14:0/16:0/18:1(11Z)/20:1(13Z)); CL(14:0/16:0/18:1(11Z)/22:0); CL(14:0/16:0/18:1(11Z)/22:1(11Z)); CL(14:0/16:0/18:1(11Z)/22:1(9Z)); CL(14:0/16:0/18:1(11Z)/24:0); CL(14:0/16:0/18:1(11Z)/24:1(11Z)); CL(14:0/16:0/18:1(11Z)/24:1(9Z)); CL(14:0/16:0/18:1(9Z)/18:1(11Z)); CL(14:0/16:0/18:1(9Z)/18:1(9Z)); CL(14:0/16:0/18:1(9Z)/20:0); CL(14:0/16:0/18:1(9Z)/20:1(11Z)); CL(14:0/16:0/18:1(9Z)/20:1(13Z)); CL(14:0/16:0/18:1(9Z)/22:0); CL(14:0/16:0/18:1(9Z)/22:1(11Z)); CL(14:0/16:0/18:1(9Z)/22:1(9Z)); CL(14:0/16:0/18:1(9Z)/24:0); CL(14:0/16:0/18:1(9Z)/24:1(11Z)); CL(14:0/16:0/18:1(9Z)/24:1(9Z)); CL(14:0/16:0/20:0/20:0); CL(14:0/16:0/20:0/20:1(11Z)); CL(14:0/16:0/20:0/20:1(13Z)); CL(14:0/16:0/20:0/22:0); CL(14:0/16:0/20:0/22:1(11Z)); CL(14:0/16:0/20:0/22:1(9Z)); CL(14:0/16:0/20:1(11Z)/20:1(11Z)); CL(14:0/16:0/20:1(11Z)/20:1(13Z)); CL(14:0/16:0/20:1(11Z)/22:0); CL(14:0/16:0/20:1(11Z)/22:1(11Z)); CL(14:0/16:0/20:1(11Z)/22:1(9Z)); CL(14:0/16:0/20:1(13Z)/20:1(11Z)); CL(14:0/16:0/20:1(13Z)/20:1(13Z)); CL(14:0/16:0/20:1(13Z)/22:0); CL(14:0/16:0/20:1(13Z)/22:1(11Z)); CL(14:0/16:0/20:1(13Z)/22:1(9Z)); CL(14:0/16:1(11Z)/14:0/16:1(11Z)); CL(14:0/16:1(11Z)/14:0/16:1(9Z)); CL(14:0/16:1(11Z)/16:1(11Z)/16:1(11Z)); CL(14:0/16:1(11Z)/16:1(11Z)/16:1(9Z)); CL(14:0/16:1(11Z)/16:1(11Z)/18:0); CL(14:0/16:1(11Z)/16:1(11Z)/18:1(11Z)); CL(14:0/16:1(11Z)/16:1(11Z)/18:1(9Z)); CL(14:0/16:1(11Z)/16:1(11Z)/20:0); CL(14:0/16:1(11Z)/16:1(11Z)/20:1(11Z)); CL(14:0/16:1(11Z)/16:1(11Z)/20:1(13Z)); CL(14:0/16:1(11Z)/16:1(11Z)/22:0); CL(14:0/16:1(11Z)/16:1(11Z)/22:1(11Z)); CL(14:0/16:1(11Z)/16:1(11Z)/22:1(9Z)); CL(14:0/16:1(11Z)/16:1(11Z)/24:0); CL(14:0/16:1(11Z)/16:1(11Z)/24:1(11Z)); CL(14:0/16:1(11Z)/16:1(11Z)/24:1(9Z)); CL(14:0/16:1(11Z)/16:1(11Z)/26:0); CL(14:0/16:1(11Z)/16:1(11Z)/26:1(11Z)); CL(14:0/16:1(11Z)/16:1(11Z)/26:1(9Z)); CL(14:0/16:1(11Z)/16:1(9Z)/16:1(11Z)); CL(14:0/16:1(11Z)/16:1(9Z)/16:1(9Z)); CL(14:0/16:1(11Z)/16:1(9Z)/18:0); CL(14:0/16:1(11Z)/16:1(9Z)/18:1(11Z)); CL(14:0/16:1(11Z)/16:1(9Z)/18:1(9Z)); CL(14:0/16:1(11Z)/16:1(9Z)/20:0); CL(14:0/16:1(11Z)/16:1(9Z)/20:1(11Z)); CL(14:0/16:1(11Z)/16:1(9Z)/20:1(13Z)); CL(14:0/16:1(11Z)/16:1(9Z)/22:0); CL(14:0/16:1(11Z)/16:1(9Z)/22:1(11Z)); CL(14:0/16:1(11Z)/16:1(9Z)/22:1(9Z)); CL(14:0/16:1(11Z)/16:1(9Z)/24:0); CL(14:0/16:1(11Z)/16:1(9Z)/24:1(11Z)); CL(14:0/16:1(11Z)/16:1(9Z)/24:1(9Z)); CL(14:0/16:1(11Z)/16:1(9Z)/26:0); CL(14:0/16:1(11Z)/16:1(9Z)/26:1(11Z)); CL(14:0/16:1(11Z)/16:1(9Z)/26:1(9Z)); CL(14:0/16:1(11Z)/18:0/18:0); CL(14:0/16:1(11Z)/18:0/18:1(11Z)); CL(14:0/16:1(11Z)/18:0/18:1(9Z)); CL(14:0/16:1(11Z)/18:0/20:0); CL(14:0/16:1(11Z)/18:0/20:1(11Z)); CL(14:0/16:1(11Z)/18:0/20:1(13Z)); CL(14:0/16:1(11Z)/18:0/22:0); CL(14:0/16:1(11Z)/18:0/22:1(11Z)); CL(14:0/16:1(11Z)/18:0/22:1(9Z)); CL(14:0/16:1(11Z)/18:0/24:0); CL(14:0/16:1(11Z)/18:0/24:1(11Z)); CL(14:0/16:1(11Z)/18:0/24:1(9Z)); CL(14:0/16:1(11Z)/18:1(11Z)/18:1(11Z)); CL(14:0/16:1(11Z)/18:1(11Z)/18:1(9Z)); CL(14:0/16:1(11Z)/18:1(11Z)/20:0); CL(14:0/16:1(11Z)/18:1(11Z)/20:1(11Z)); CL(14:0/16:1(11Z)/18:1(11Z)/20:1(13Z)); CL(14:0/16:1(11Z)/18:1(11Z)/22:0); CL(14:0/16:1(11Z)/18:1(11Z)/22:1(11Z)); CL(14:0/16:1(11Z)/18:1(11Z)/22:1(9Z)); CL(14:0/16:1(11Z)/18:1(11Z)/24:0); CL(14:0/16:1(11Z)/18:1(11Z)/24:1(11Z)); CL(14:0/16:1(11Z)/18:1(11Z)/24:1(9Z)); CL(14:0/16:1(11Z)/18:1(9Z)/18:1(11Z)); CL(14:0/16:1(11Z)/18:1(9Z)/18:1(9Z)); CL(14:0/16:1(11Z)/18:1(9Z)/20:0); CL(14:0/16:1(11Z)/18:1(9Z)/20:1(11Z)); CL(14:0/16:1(11Z)/18:1(9Z)/20:1(13Z)); CL(14:0/16:1(11Z)/18:1(9Z)/22:0); CL(14:0/16:1(11Z)/18:1(9Z)/22:1(11Z)); CL(14:0/16:1(11Z)/18:1(9Z)/22:1(9Z)); CL(14:0/16:1(11Z)/18:1(9Z)/24:0); CL(14:0/16:1(11Z)/18:1(9Z)/24:1(11Z)); CL(14:0/16:1(11Z)/18:1(9Z)/24:1(9Z)); CL(14:0/16:1(11Z)/20:0/20:0); CL(14:0/16:1(11Z)/20:0/20:1(11Z)); CL(14:0/16:1(11Z)/20:0/20:1(13Z)); CL(14:0/16:1(11Z)/20:0/22:0); CL(14:0/16:1(11Z)/20:0/22:1(11Z)); CL(14:0/16:1(11Z)/20:0/22:1(9Z)); CL(14:0/16:1(11Z)/20:1(11Z)/20:1(11Z)); CL(14:0/16:1(11Z)/20:1(11Z)/20:1(13Z)); CL(14:0/16:1(11Z)/20:1(11Z)/22:0); CL(14:0/16:1(11Z)/20:1(11Z)/22:1(11Z)); CL(14:0/16:1(11Z)/20:1(11Z)/22:1(9Z)); CL(14:0/16:1(11Z)/20:1(13Z)/20:1(11Z)); CL(14:0/16:1(11Z)/20:1(13Z)/20:1(13Z)); CL(14:0/16:1(11Z)/20:1(13Z)/22:0); CL(14:0/16:1(11Z)/20:1(13Z)/22:1(11Z)); CL(14:0/16:1(11Z)/20:1(13Z)/22:1(9Z)); CL(14:0/16:1(9Z)/14:0/16:1(11Z)); CL(14:0/16:1(9Z)/14:0/16:1(9Z)); CL(14:0/16:1(9Z)/16:1(11Z)/16:1(11Z)); CL(14:0/16:1(9Z)/16:1(11Z)/16:1(9Z)); CL(14:0/16:1(9Z)/16:1(11Z)/18:0); CL(14:0/16:1(9Z)/16:1(11Z)/18:1(11Z)); CL(14:0/16:1(9Z)/16:1(11Z)/18:1(9Z)); CL(14:0/16:1(9Z)/16:1(11Z)/20:0); CL(14:0/16:1(9Z)/16:1(11Z)/20:1(11Z)); CL(14:0/16:1(9Z)/16:1(11Z)/20:1(13Z)); CL(14:0/16:1(9Z)/16:1(11Z)/22:0); CL(14:0/16:1(9Z)/16:1(11Z)/22:1(11Z)); CL(14:0/16:1(9Z)/16:1(11Z)/22:1(9Z)); CL(14:0/16:1(9Z)/16:1(11Z)/24:0); CL(14:0/16:1(9Z)/16:1(11Z)/24:1(11Z)); CL(14:0/16:1(9Z)/16:1(11Z)/24:1(9Z)); CL(14:0/16:1(9Z)/16:1(11Z)/26:0); CL(14:0/16:1(9Z)/16:1(11Z)/26:1(11Z)); CL(14:0/16:1(9Z)/16:1(11Z)/26:1(9Z)); CL(14:0/16:1(9Z)/16:1(9Z)/16:1(11Z)); CL(14:0/16:1(9Z)/16:1(9Z)/16:1(9Z)); CL(14:0/16:1(9Z)/16:1(9Z)/18:0); CL(14:0/16:1(9Z)/16:1(9Z)/18:1(11Z)); CL(14:0/16:1(9Z)/16:1(9Z)/18:1(9Z)); CL(14:0/16:1(9Z)/16:1(9Z)/20:0); CL(14:0/16:1(9Z)/16:1(9Z)/20:1(11Z)); CL(14:0/16:1(9Z)/16:1(9Z)/20:1(13Z)); CL(14:0/16:1(9Z)/16:1(9Z)/22:0); CL(14:0/16:1(9Z)/16:1(9Z)/22:1(11Z)); CL(14:0/16:1(9Z)/16:1(9Z)/22:1(9Z)); CL(14:0/16:1(9Z)/16:1(9Z)/24:0); CL(14:0/16:1(9Z)/16:1(9Z)/24:1(11Z)); CL(14:0/16:1(9Z)/16:1(9Z)/24:1(9Z)); CL(14:0/16:1(9Z)/16:1(9Z)/26:0); CL(14:0/16:1(9Z)/16:1(9Z)/26:1(11Z)); CL(14:0/16:1(9Z)/16:1(9Z)/26:1(9Z)); CL(14:0/16:1(9Z)/18:0/18:0); CL(14:0/16:1(9Z)/18:0/18:1(11Z)); CL(14:0/16:1(9Z)/18:0/18:1(9Z)); CL(14:0/16:1(9Z)/18:0/20:0); CL(14:0/16:1(9Z)/18:0/20:1(11Z)); CL(14:0/16:1(9Z)/18:0/20:1(13Z)); CL(14:0/16:1(9Z)/18:0/22:0); CL(14:0/16:1(9Z)/18:0/22:1(11Z)); CL(14:0/16:1(9Z)/18:0/22:1(9Z)); CL(14:0/16:1(9Z)/18:0/24:0); CL(14:0/16:1(9Z)/18:0/24:1(11Z)); CL(14:0/16:1(9Z)/18:0/24:1(9Z)); CL(14:0/16:1(9Z)/18:1(11Z)/18:1(11Z)); CL(14:0/16:1(9Z)/18:1(11Z)/18:1(9Z)); CL(14:0/16:1(9Z)/18:1(11Z)/20:0); CL(14:0/16:1(9Z)/18:1(11Z)/20:1(11Z)); CL(14:0/16:1(9Z)/18:1(11Z)/20:1(13Z)); CL(14:0/16:1(9Z)/18:1(11Z)/22:0); CL(14:0/16:1(9Z)/18:1(11Z)/22:1(11Z)); CL(14:0/16:1(9Z)/18:1(11Z)/22:1(9Z)); CL(14:0/16:1(9Z)/18:1(11Z)/24:0); CL(14:0/16:1(9Z)/18:1(11Z)/24:1(11Z)); CL(14:0/16:1(9Z)/18:1(11Z)/24:1(9Z)); CL(14:0/16:1(9Z)/18:1(9Z)/18:1(11Z)); CL(14:0/16:1(9Z)/18:1(9Z)/18:1(9Z)); CL(14:0/16:1(9Z)/18:1(9Z)/20:0); CL(14:0/16:1(9Z)/18:1(9Z)/20:1(11Z)); CL(14:0/16:1(9Z)/18:1(9Z)/20:1(13Z)); CL(14:0/16:1(9Z)/18:1(9Z)/22:0); CL(14:0/16:1(9Z)/18:1(9Z)/22:1(11Z)); CL(14:0/16:1(9Z)/18:1(9Z)/22:1(9Z)); CL(14:0/16:1(9Z)/18:1(9Z)/24:0); CL(14:0/16:1(9Z)/18:1(9Z)/24:1(11Z)); CL(14:0/16:1(9Z)/18:1(9Z)/24:1(9Z)); CL(14:0/16:1(9Z)/20:0/20:0); CL(14:0/16:1(9Z)/20:0/20:1(11Z)); CL(14:0/16:1(9Z)/20:0/20:1(13Z)); CL(14:0/16:1(9Z)/20:0/22:0); CL(14:0/16:1(9Z)/20:0/22:1(11Z)); CL(14:0/16:1(9Z)/20:0/22:1(9Z)); CL(14:0/16:1(9Z)/20:1(11Z)/20:1(11Z)); CL(14:0/16:1(9Z)/20:1(11Z)/20:1(13Z)); CL(14:0/16:1(9Z)/20:1(11Z)/22:0); CL(14:0/16:1(9Z)/20:1(11Z)/22:1(11Z)); CL(14:0/16:1(9Z)/20:1(11Z)/22:1(9Z)); CL(14:0/16:1(9Z)/20:1(13Z)/20:1(11Z)); CL(14:0/16:1(9Z)/20:1(13Z)/20:1(13Z)); CL(14:0/16:1(9Z)/20:1(13Z)/22:0); CL(14:0/16:1(9Z)/20:1(13Z)/22:1(11Z)); CL(14:0/16:1(9Z)/20:1(13Z)/22:1(9Z)); CL(14:0/18:0/14:0/18:0); CL(14:0/18:0/18:0/18:0); CL(14:0/18:0/18:0/18:1(11Z)); CL(14:0/18:0/18:0/18:1(9Z)); CL(14:0/18:0/18:0/20:0); CL(14:0/18:0/18:0/20:1(11Z)); CL(14:0/18:0/18:0/20:1(13Z)); CL(14:0/18:0/18:0/22:0); CL(14:0/18:0/18:0/22:1(11Z)); CL(14:0/18:0/18:0/22:1(9Z)); CL(14:0/18:0/18:1(11Z)/18:1(11Z)); CL(14:0/18:0/18:1(11Z)/18:1(9Z)); CL(14:0/18:0/18:1(11Z)/20:0); CL(14:0/18:0/18:1(11Z)/20:1(11Z)); CL(14:0/18:0/18:1(11Z)/20:1(13Z)); CL(14:0/18:0/18:1(11Z)/22:0); CL(14:0/18:0/18:1(11Z)/22:1(11Z)); CL(14:0/18:0/18:1(11Z)/22:1(9Z)); CL(14:0/18:0/18:1(9Z)/18:1(11Z)); CL(14:0/18:0/18:1(9Z)/18:1(9Z)); CL(14:0/18:0/18:1(9Z)/20:0); CL(14:0/18:0/18:1(9Z)/20:1(11Z)); CL(14:0/18:0/18:1(9Z)/20:1(13Z)); CL(14:0/18:0/18:1(9Z)/22:0); CL(14:0/18:0/18:1(9Z)/22:1(11Z)); CL(14:0/18:0/18:1(9Z)/22:1(9Z)); CL(14:0/18:0/20:0/20:0); CL(14:0/18:0/20:0/20:1(11Z)); CL(14:0/18:0/20:0/20:1(13Z)); CL(14:0/18:0/20:1(11Z)/20:1(11Z)); CL(14:0/18:0/20:1(11Z)/20:1(13Z)); CL(14:0/18:0/20:1(13Z)/20:1(11Z)); CL(14:0/18:0/20:1(13Z)/20:1(13Z)); CL(14:0/18:1(11Z)/14:0/18:1(11Z)); CL(14:0/18:1(11Z)/14:0/18:1(9Z)); CL(14:0/18:1(11Z)/18:1(11Z)/18:1(11Z)); CL(14:0/18:1(11Z)/18:1(11Z)/18:1(9Z)); CL(14:0/18:1(11Z)/18:1(11Z)/20:0); CL(14:0/18:1(11Z)/18:1(11Z)/20:1(11Z)); CL(14:0/18:1(11Z)/18:1(11Z)/20:1(13Z)); CL(14:0/18:1(11Z)/18:1(11Z)/22:0); CL(14:0/18:1(11Z)/18:1(11Z)/22:1(11Z)); CL(14:0/18:1(11Z)/18:1(11Z)/22:1(9Z)); CL(14:0/18:1(11Z)/18:1(9Z)/18:1(11Z)); CL(14:0/18:1(11Z)/18:1(9Z)/18:1(9Z)); CL(14:0/18:1(11Z)/18:1(9Z)/20:0); CL(14:0/18:1(11Z)/18:1(9Z)/20:1(11Z)); CL(14:0/18:1(11Z)/18:1(9Z)/20:1(13Z)); CL(14:0/18:1(11Z)/18:1(9Z)/22:0); CL(14:0/18:1(11Z)/18:1(9Z)/22:1(11Z)); CL(14:0/18:1(11Z)/18:1(9Z)/22:1(9Z)); CL(14:0/18:1(11Z)/20:0/20:0); CL(14:0/18:1(11Z)/20:0/20:1(11Z)); CL(14:0/18:1(11Z)/20:0/20:1(13Z)); CL(14:0/18:1(11Z)/20:1(11Z)/20:1(11Z)); CL(14:0/18:1(11Z)/20:1(11Z)/20:1(13Z)); CL(14:0/18:1(11Z)/20:1(13Z)/20:1(11Z)); CL(14:0/18:1(11Z)/20:1(13Z)/20:1(13Z)); CL(14:0/18:1(9Z)/14:0/18:1(11Z)); CL(14:0/18:1(9Z)/14:0/18:1(9Z)); CL(14:0/18:1(9Z)/18:1(11Z)/18:1(11Z)); CL(14:0/18:1(9Z)/18:1(11Z)/18:1(9Z)); CL(14:0/18:1(9Z)/18:1(11Z)/20:0); CL(14:0/18:1(9Z)/18:1(11Z)/20:1(11Z)); CL(14:0/18:1(9Z)/18:1(11Z)/20:1(13Z)); CL(14:0/18:1(9Z)/18:1(11Z)/22:0); CL(14:0/18:1(9Z)/18:1(11Z)/22:1(11Z)); CL(14:0/18:1(9Z)/18:1(11Z)/22:1(9Z)); CL(14:0/18:1(9Z)/18:1(9Z)/18:1(11Z)); CL(14:0/18:1(9Z)/18:1(9Z)/18:1(9Z)); CL(14:0/18:1(9Z)/18:1(9Z)/20:0); CL(14:0/18:1(9Z)/18:1(9Z)/20:1(11Z)); CL(14:0/18:1(9Z)/18:1(9Z)/20:1(13Z)); CL(14:0/18:1(9Z)/18:1(9Z)/22:0); CL(14:0/18:1(9Z)/18:1(9Z)/22:1(11Z)); CL(14:0/18:1(9Z)/18:1(9Z)/22:1(9Z)); CL(14:0/18:1(9Z)/20:0/20:0); CL(14:0/18:1(9Z)/20:0/20:1(11Z)); CL(14:0/18:1(9Z)/20:0/20:1(13Z)); CL(14:0/18:1(9Z)/20:1(11Z)/20:1(11Z)); CL(14:0/18:1(9Z)/20:1(11Z)/20:1(13Z)); CL(14:0/18:1(9Z)/20:1(13Z)/20:1(11Z)); CL(14:0/18:1(9Z)/20:1(13Z)/20:1(13Z)); CL(14:0/20:0/14:0/20:0); CL(14:0/20:1(11Z)/14:0/20:1(11Z)); CL(14:0/20:1(11Z)/14:0/20:1(13Z)); CL(14:0/20:1(13Z)/14:0/20:1(11Z)); CL(14:0/20:1(13Z)/14:0/20:1(13Z)); CL(14:0/22:0/14:0/22:0); CL(14:0/22:1(11Z)/14:0/22:1(11Z)); CL(14:0/22:1(11Z)/14:0/22:1(9Z)); CL(14:0/22:1(9Z)/14:0/22:1(11Z)); CL(14:0/22:1(9Z)/14:0/22:1(9Z)); CL(14:1(11Z)/14:1(11Z)/14:1(11Z)/18:0); CL(14:1(11Z)/14:1(11Z)/14:1(11Z)/18:1(11Z)); CL(14:1(11Z)/14:1(11Z)/14:1(11Z)/18:1(9Z)); CL(14:1(11Z)/14:1(11Z)/14:1(11Z)/20:0); CL(14:1(11Z)/14:1(11Z)/14:1(11Z)/20:1(11Z)); CL(14:1(11Z)/14:1(11Z)/14:1(11Z)/20:1(13Z)); CL(14:1(11Z)/14:1(11Z)/14:1(11Z)/22:0); CL(14:1(11Z)/14:1(11Z)/14:1(11Z)/22:1(11Z)); CL(14:1(11Z)/14:1(11Z)/14:1(11Z)/22:1(9Z)); CL(14:1(11Z)/14:1(11Z)/14:1(11Z)/24:0); CL(14:1(11Z)/14:1(11Z)/14:1(11Z)/24:1(11Z)); CL(14:1(11Z)/14:1(11Z)/14:1(11Z)/24:1(9Z)); CL(14:1(11Z)/14:1(11Z)/14:1(11Z)/26:0); CL(14:1(11Z)/14:1(11Z)/14:1(11Z)/26:1(11Z)); CL(14:1(11Z)/14:1(11Z)/14:1(11Z)/26:1(9Z)); CL(14:1(11Z)/14:1(11Z)/14:1(11Z)/28:0); CL(14:1(11Z)/14:1(11Z)/14:1(11Z)/28:1(11Z)); CL(14:1(11Z)/14:1(11Z)/14:1(11Z)/28:1(9Z)); CL(14:1(11Z)/14:1(11Z)/14:1(11Z)/30:0); CL(14:1(11Z)/14:1(11Z)/14:1(9Z)/18:0); CL(14:1(11Z)/14:1(11Z)/14:1(9Z)/18:1(11Z)); CL(14:1(11Z)/14:1(11Z)/14:1(9Z)/18:1(9Z)); CL(14:1(11Z)/14:1(11Z)/14:1(9Z)/20:0); CL(14:1(11Z)/14:1(11Z)/14:1(9Z)/20:1(11Z)); CL(14:1(11Z)/14:1(11Z)/14:1(9Z)/20:1(13Z)); CL(14:1(11Z)/14:1(11Z)/14:1(9Z)/22:0); CL(14:1(11Z)/14:1(11Z)/14:1(9Z)/22:1(11Z)); CL(14:1(11Z)/14:1(11Z)/14:1(9Z)/22:1(9Z)); CL(14:1(11Z)/14:1(11Z)/14:1(9Z)/24:0); CL(14:1(11Z)/14:1(11Z)/14:1(9Z)/24:1(11Z)); CL(14:1(11Z)/14:1(11Z)/14:1(9Z)/24:1(9Z)); CL(14:1(11Z)/14:1(11Z)/14:1(9Z)/26:0); CL(14:1(11Z)/14:1(11Z)/14:1(9Z)/26:1(11Z)); CL(14:1(11Z)/14:1(11Z)/14:1(9Z)/26:1(9Z)); CL(14:1(11Z)/14:1(11Z)/14:1(9Z)/28:0); CL(14:1(11Z)/14:1(11Z)/14:1(9Z)/28:1(11Z)); CL(14:1(11Z)/14:1(11Z)/14:1(9Z)/28:1(9Z)); CL(14:1(11Z)/14:1(11Z)/14:1(9Z)/30:0); CL(14:1(11Z)/14:1(11Z)/15:0/23:1(11Z)); CL(14:1(11Z)/14:1(11Z)/15:0/23:1(9Z)); CL(14:1(11Z)/14:1(11Z)/15:0/25:0); CL(14:1(11Z)/14:1(11Z)/15:0/25:1(11Z)); CL(14:1(11Z)/14:1(11Z)/15:0/25:1(9Z))